Organism: Homo sapiens
Source: Surfaceome, subclasses

Members (4):
KL, LCT, MANSC1, SPAM1

Category: 3.2.1